ngb (ZFIN:ZDB-GENE-011102-1)
GO-CAM causal activity model. Organism: Danio rerio.

Annotated activities:
- ngb acts causally upstream of or within response to hypoxia [PMID 16709914]
- ngb has nitrite reductase activity [PMID 26721561]
- ngb has oxygen binding [PMID 15140880]